MNXR137578: tetra-mycolyl-hexaarabinose-synthesis

Reaction: tetramycolyl-hexaarabinoside--tdm1--tdm2-tre---Mtb + 2 H2O = alpha,alpha-trehalose + trehalose-dimycolate--alpha-mycolate--methoxymycolate-tdm1 + trehalose-dimycolate--alpha-mycolate--methoxymycolate-tdm2
Not balanced or not checked.
Compounds:
- tetramycolyl-hexaarabinoside--tdm1--tdm2-tre---Mtb (MNXM13016; seedM:cpd16992)
- H2O (WATER; mnx:WATER), H2O, charge 0, SMILES [H]O[H]
- alpha,alpha-trehalose (MNXM1364185; chebi:16551), C12H22O11, charge 0, SMILES OC[C@H]1O[C@H](O[C@H]2O[C@H](CO)[C@@H](O)[C@H](O)[C@H]2O)[C@H](O)[C@@H](O)[C@@H]1O
- trehalose-dimycolate--alpha-mycolate--methoxymycolate-tdm1 (MNXM7831; seedM:cpd16978)
- trehalose-dimycolate--alpha-mycolate--methoxymycolate-tdm2 (MNXM7832; seedM:cpd16979)

The same reaction in each source database:
- ModelSEED rxn13537 (tetra-mycolyl-hexaarabinose-synthesis; TMHAS1): TRHL + trehalose-dimycolate--alpha-mycolate--methoxymycolate-tdm1 + trehalose-dimycolate--alpha-mycolate--methoxymycolate-tdm2 = 2 H2O + tetramycolyl-hexaarabinoside--tdm1--tdm2-tre---Mtb
